Relations of Homo sapiens ADRM1 in Comparative Toxicogenomics Database, through Pathway Commons
Gene-to-gene relations here were derived automatically, often by joining two papers through a shared chemical. They need not mean that one gene acts on the other.

ADRM1 controls expression of NOS2 [PMID 20959455].
ADRM1 has its expression controlled by FGF2 [PMID 37664457]; PIK3CA [PMID 20453058]; TP63 [PMID 20959455].
ADRM1 has its state changed by OGA; SLC31A1 [PMID 20959455, 21191146, 25594011]; TP63 [PMID 20959455].
ADRM1 is affected by 14-Deoxy-11,12-didehydroandrographolide [PMID 22101062]; 17beta-estradiol [PMID 20106945]; 2,2',4,4'-Tetrabromodiphenyl ether [PMID 31675489]; 2,4,6-tribromophenol [PMID 31675489]; 2,4-dibromophenyl 2,4,6-tribromophenyl ether [PMID 31675489]; 3,3',5,5'-tetrabromobisphenol A [PMID 31675489]; FR900359 [PMID 37730182]; Selenium [PMID 19244175]; Vitamin E [PMID 19244175]; acrylamide [PMID 32763439]; benzo[a]pyrene [PMID 21632981, 21715664]; beta-naphthoflavone [PMID 19737606]; bisphenol A [PMID 30903817, 31675489]; butan-1-ol [PMID 29432896]; caffeine [PMID 35688186]; cisplatin [PMID 20959455, 21191146]; cobalt dichloride [PMID 19376846, 24386269]; copper(II) chloride [PMID 17211630]; copper(II) sulfate [PMID 19549813]; coumarin [PMID 35688186]; crocidolite asbestos [PMID 29523930]; cyclosporin A [PMID 20106945, 25562108, 27989131]; decabromodiphenyl ether [PMID 31675489]; diazinon [PMID 22964155]; enzyme inhibitor [PMID 23301498].
ADRM1 is affected by formaldehyde [PMID 23649840]; ivermectin [PMID 32959892]; methyl methanesulfonate [PMID 23649840]; methylmercury chloride [PMID 28001369]; quercetin [PMID 15309432]; sodium arsenite [PMID 29361514, 34032870]; sunitinib [PMID 31533062]; tunicamycin [PMID 29453283]; valproic acid [PMID 17292431, 23179753, 25979313, 29154799].
ADRM1 is in a complex with DDIT3; NOS2; RELA; STK11; TP63; UCHL5.